Pathway figure: Pathways and heatmaps of RNA-Seq data showing DEGs linked to salicylic acid (SA), jasmonic acid (JA) and ethylene (ET)
Paper: Gene expression and phytohormone levels in the asymptomatic and symptomatic phases of infection in potato tubers inoculated with Dickeya solani. Iman Hadizadeh, et al. PLoS One. 2022;17(8):e0273481. PMC9423618, F5
Candidate Homo sapiens genes, from OCR of the figure and alias matching: NPR1, EBF1

Caption: The SA biosynthesis pathway was adopted from Lefevere et al., 2020 [], the JA biosynthesis pathway from Wasternack and Hause 2013 [], and the ET pathway from Dubois et al., 2018 []. Hormonal signaling was adopted from the KEGG pathway “sot04075, plant hormone signal transduction” of potato. CM, chorismate mutase; PAL, phenylalanine ammonia-lyase; NPR1, regulatory protein NPR1; TGA, transcription factor TGA; PR1, pathogenesis-related protein 1; PLA1, phospholipase A1; LOX, lipoxygenase; AOS, allene oxide synthase; AOC, allene oxide cyclase; OPR, 12-oxophytodienoic acid reductase; ACOX, acyl-CoA oxidase; JAR1, jasmonic acid-amino synthetase; COI1, coronatine-insensitive protein 1; JAZ, jasmonate ZIM domain-containing protein; MYC2, transcription factor MYC2; SAMS, S-adenosylmethionine synthase; ACS, 1-aminocyclopropane-1-carboxylate synthase; ACO, aminocyclopropanecarboxylate oxidase; ETR, ethylene receptor; CTR1, serine/threonine-protein kinase CTR1; EIN2, ethylene-insensitive protein 2; EIN3, ethylene-insensitive protein 3; EIL, Ethylene insensitive 3-like; EBF, EIN3-binding F-box protein; ERF, ethylene-responsive transcription factor. The expression levels of individual genes are shown in .
